SC-66 compound
Mus musculus, Comparative Toxicogenomics Database, MeSH C000598518

Interactions in context:
- SC-66 compound inhibits the reaction [SIRT4 protein inhibits the reaction [Doxorubicin results in increased expression of BAX protein]] (PMID 35134463)
- SC-66 compound inhibits the reaction [SIRT4 protein inhibits the reaction [Doxorubicin results in decreased expression of BCL2 protein]] (PMID 35134463)
- SC-66 compound inhibits the reaction [SIRT4 protein inhibits the reaction [Doxorubicin results in increased expression of BECN1 protein]] (PMID 35134463)
- SC-66 compound inhibits the reaction [SIRT4 protein inhibits the reaction [Doxorubicin results in increased lipidation of MAP1LC3B protein]] (PMID 35134463)
- SC-66 compound inhibits the reaction [SIRT4 protein inhibits the reaction [Doxorubicin results in decreased phosphorylation of MTOR protein]] (PMID 35134463)
- SC-66 compound affects the reaction [SIRT4 protein affects the reaction [Doxorubicin affects the expression of SQSTM1 protein]] (PMID 35134463)

Effects on cell and tissue processes:
- SC-66 compound inhibits the reaction [SIRT4 protein inhibits the reaction [Doxorubicin results in increased apoptotic process]], in Heart (PMID 35134463)
- SC-66 compound inhibits the reaction [SIRT4 protein inhibits the reaction [Doxorubicin results in decreased heart contraction]], in Heart (PMID 35134463)
- SC-66 compound inhibits the reaction [SIRT4 protein inhibits the reaction [Doxorubicin results in increased lactate dehydrogenase activity]], in Serum (PMID 35134463)
